Glycan: (LRha)1 (LRha2Ac4Ac)1 (LRha3Ac4Ac)1 (LRha4Ac)1
KEGG glycan G07981

[Properties]
- Mass: 812.8
- Composition: (LRha)1 (LRha2Ac4Ac)1 (LRha3Ac4Ac)1 (LRha4Ac)1

[Cross-references]
- CCSD
- GlyTouCan: G26595JP
- JCGGDB: JCGG-STR013624
